MNXR187594: reaction in the MetaNetX namespace

Reaction: Reduced flavin + O2 + 11-hydroxycucurbitadienol = Flavin + 11-oxocucurbitadienol + 2 H2O
Not balanced or not checked.
Compounds:
- Reduced flavin (MNXM728242; seedM:cpd21035), C12H11N4O2*, charge 0, SMILES [*]N1C2=CC(C)=C(C)C=C2NC2C(=O)NC(=O)N=C21
- O2 (MNXM735438; chebi:15379), O2, charge 0, SMILES O=O
- 11-hydroxycucurbitadienol (MNXM745666; chebi:138972), C30H50O2, charge 0, SMILES CC(C)=CCC[C@@H](C)[C@H]1CC[C@@]2(C)[C@@H]3CC=C4[C@@H](CC[C@H](O)C4(C)C)[C@]3(C)[C@H](O)C[C@]12C
- Flavin (MNXM729101; seedM:cpd11630), C12H9N4O2*, charge 0, SMILES [*]N1C2=CC(C)=C(C)C=C2N=C2C(=O)NC(=O)N=C21
- 11-oxocucurbitadienol (MNXM745667; chebi:138973), C30H48O2, charge 0, SMILES CC(C)=CCC[C@@H](C)[C@H]1CC[C@@]2(C)[C@@H]3CC=C4[C@@H](CC[C@H](O)C4(C)C)[C@]3(C)C(=O)C[C@]12C
- H2O (WATER; mnx:WATER), H2O, charge 0, SMILES [H]O[H]

The same reaction in each source database:
- ModelSEED rxn47709: O2 + Reduced flavin + 11-hydroxycucurbitadienol = 2 H2O + H+ + Flavin + 11-oxocucurbitadienol
